MNXR188296: (R)-2,3-dihydroxy-3-methylpentanoate:NADP+ oxidoreductase (isomerizing)

Reaction: (R)-3-hydroxy-3-methyl-2-oxopentanoate + H(+) + NADPH = (2R,3R)-2,3-dihydroxy-3-methylpentanoate + NADP(+)
Mass and charge balanced.
Compounds:
- (R)-3-hydroxy-3-methyl-2-oxopentanoate (MNXM1091755; chebi:49257), C6H9O4, charge -1, SMILES CC[C@@](C)(O)C(=O)C(=O)[O-]
- H(+) (MNXM1; mnx:PROTON), H, charge 1, SMILES [H+]
- NADPH (MNXM738702; chebi:57783), C21H26N7O17P3, charge -4, SMILES NC(=O)C1=CN([C@@H]2O[C@H](COP(=O)([O-])OP(=O)([O-])OC[C@H]3O[C@@H](N4C=NC5=C4N=CN=C5N)[C@H](OP(=O)([O-])[O-])[C@@H]3O)[C@@H](O)[C@H]2O)C=CC1
- (2R,3R)-2,3-dihydroxy-3-methylpentanoate (MNXM1202; chebi:49258), C6H11O4, charge -1, SMILES CC[C@@](C)(O)[C@@H](O)C(=O)[O-]
- NADP(+) (MNXM5; chebi:58349), C21H25N7O17P3, charge -3, SMILES NC(=O)C1=CC=C[N+]([C@@H]2O[C@H](COP(=O)([O-])OP(=O)([O-])OC[C@H]3O[C@@H](N4C=NC5=C4N=CN=C5N)[C@H](OP(=O)([O-])[O-])[C@@H]3O)[C@@H](O)[C@H]2O)=C1
EC numbers: 1.1.1.86 (ketol-acid reductoisomerase (NADP(+)))

The same reaction in each source database:
- KEGG R05068 ((R)-2,3-dihydroxy-3-methylpentanoate:NADP+ oxidoreductase (isomerizing)): (R)-2,3-Dihydroxy-3-methylpentanoate + NADP+ <=> (R)-3-Hydroxy-3-methyl-2-oxopentanoate + NADPH + H+
- ModelSEED rxn03435 ((R)-2,3-Dihydroxy-3-methylpentanoate:NADP+ oxidoreductase (isomerizing); (R)-2,3-Dihydroxy-3-methylpentanoate:NADP+ oxidoreductase; (isomerizing); R05068; ketol-acid reductoisomerase, (R)-2,3-Dihydroxy-3-methylpentanoate forming): NADP + 2,3-Dihydroxy-3-methylvalerate = NADPH + H+ + (R)-3-Hydroxy-3-methyl-2-oxopentanoate
- ModelSEED rxn31980 ((R)-2,3-Dihydroxy-3-methylpentanoate:NADP+ oxidoreductase; (R)-2,3-Dihydroxy-3-methylpentanoate:NADP+ oxidoreductase (isomerizing); (isomerizing); ketol-acid reductoisomerase, (R)-2,3-Dihydroxy-3-methylpentanoate forming; rxn864_p): NADP + 2,3-Dihydroxy-3-methylvalerate = NADPH + H+ + (R)-3-Hydroxy-3-methyl-2-oxopentanoate
- ModelSEED rxn31981 ((R)-2,3-Dihydroxy-3-methylpentanoate:NADP+ oxidoreductase; (R)-2,3-Dihydroxy-3-methylpentanoate:NADP+ oxidoreductase (isomerizing); (isomerizing); ketol-acid reductoisomerase, (R)-2,3-Dihydroxy-3-methylpentanoate forming; rxn864_m): NADP + 2,3-Dihydroxy-3-methylvalerate = NADPH + H+ + (R)-3-Hydroxy-3-methyl-2-oxopentanoate
- ModelSEED rxn31982 ((R)-2,3-Dihydroxy-3-methylpentanoate:NADP+ oxidoreductase; (R)-2,3-Dihydroxy-3-methylpentanoate:NADP+ oxidoreductase (isomerizing); (isomerizing); ketol-acid reductoisomerase, (R)-2,3-Dihydroxy-3-methylpentanoate forming; rxn864_c): NADP + 2,3-Dihydroxy-3-methylvalerate = NADPH + H+ + (R)-3-Hydroxy-3-methyl-2-oxopentanoate
- ModelSEED rxn35531 (ketol-acid reductoisomerase, (R)-2,3-Dihydroxy-3-methylpentanoate forming; (R)-2,3-Dihydroxy-3-methylpentanoate:NADP+ oxidoreductase; (R)-2,3-Dihydroxy-3-methylpentanoate:NADP+ oxidoreductase (isomerizing); (isomerizing); R_KARI_LPAREN_23dhmp_RPAREN_): NADPH + H+ + (R)-3-Hydroxy-3-methyl-2-oxopentanoate = NADP + 2,3-Dihydroxy-3-methylvalerate
- VMH 23DHMPO: Nicotinamide adenine dinucleotide phosphate + (R)-2,3-Dihydroxy-3-methylpentanoate => Nicotinamide adenine dinucleotide phosphate - reduced + h + (R)-3-Hydroxy-3-methyl-2-oxopentanoate
